Organism: Bos taurus
Type: enzyme
General function: Translation, ribosomal structure and biogenesis

## Associated metabolites
trans-Aconitic acid

Protein: METTL5 protein (gene METTL5, UniProt A5PJE9, BMDBP01713)